G protein subunits gamma
Organism: Homo sapiens
Source: HGNC, mainclass

Members (13):
GNG10, GNG11, GNG12, GNG13, GNG14, GNG2, GNG3, GNG4, GNG5, GNG7, GNG8, GNGT1, GNGT2